Drug group: Racepinephrine
KEGG drug group DG01444

Class:
  Cardiovascular agent
  DG01951  Catecholamine adrenergic receptor agonist

Members:
  D05688  Racepinephrine (USP/INN)
  D05689  Racepinephrine hydrochloride (USP)
